Organism: Homo sapiens

Ligands in cell-cell communication lists:
- Betaine: listed by MEBOCOST; metabolite transporter; PMID 32213983
- LIN7A (Protein lin-7 homolog A): listed by NicheNet v2
- gamma-Aminobutyric acid: listed by MEBOCOST; metabolite transporter

Receptor: SLC6A12
Protein name: Sodium- and chloride-dependent betaine transporter